Organism: Mus musculus

Receptors in cell-cell communication lists:
1. Plg (Plasminogen): listed by Ding 2016

Ligand: Chga
Protein name: Chromogranin-A